Reaction: adenosine 3',5'-bisphosphate (MNXM1103458) + H(+) (MNXM1) + 6-SULFO-ALPHA-ETCETERA-ACYLGLYCEROL (MNXM489165) = 3'-phosphoadenylyl sulfate (MNXM1104555) + ALPHA-D-GLUCOSYL-ETCETERA-ACYLGLYCEROL (MNXM491274)
Mass and charge balanced.
Compounds:
- adenosine 3',5'-bisphosphate (MNXM1103458; chebi:58343), C10H11N5O10P2, charge -4, SMILES NC1=NC=NC2=C1N=CN2[C@@H]1O[C@H](COP(=O)([O-])[O-])[C@@H](OP(=O)([O-])[O-])[C@H]1O
- H(+) (MNXM1; mnx:PROTON), H, charge 1, SMILES [H+]
- 6-SULFO-ALPHA-ETCETERA-ACYLGLYCEROL (MNXM489165; seedM:cpd22194), C22H35O22S*2, charge -1, SMILES [*]OC[C@H](CO[C@H]1O[C@H](CO[C@H]2O[C@H](CO[C@H]3O[C@H](COS(=O)(=O)[O-])[C@@H](O)[C@H](O)[C@H]3O)[C@@H](O)[C@H](O)[C@H]2O)[C@@H](O)[C@H](O)[C@H]1O)OC([*])=O
- 3'-phosphoadenylyl sulfate (MNXM1104555; chebi:58339), C10H11N5O13P2S, charge -4, SMILES NC1=NC=NC2=C1N=CN2[C@@H]1O[C@H](COP(=O)([O-])OS(=O)(=O)[O-])[C@@H](OP(=O)([O-])[O-])[C@H]1O
- ALPHA-D-GLUCOSYL-ETCETERA-ACYLGLYCEROL (MNXM491274; seedM:cpd22257), C22H36O19*2, charge 0, SMILES [*]OC[C@H](CO[C@H]1O[C@H](CO[C@H]2O[C@H](CO[C@H]3O[C@H](CO)[C@@H](O)[C@H](O)[C@H]3O)[C@@H](O)[C@H](O)[C@H]2O)[C@@H](O)[C@H](O)[C@H]1O)OC([*])=O

The same reaction in each source database:
- ModelSEED: 3-phosphoadenylylsulfate + ALPHA-D-GLUCOSYL-ETCETERA-ACYLGLYCEROL = Adenosine 3-5-bisphosphate + H+ + 6-SULFO-ALPHA-ETCETERA-ACYLGLYCEROL

Names: 3'-phosphoadenylyl-sulfate:triglucosyl-1-O-alkyl-2-O-acylglycerol 6-sulfotransferase; 2.8.2.19-RXN.c; triglucosylalkylacylglycerol sulfotransferase; triglucosylmonoalkylmonoacyl sulfotransferase
EC numbers: 2.8.2.19 (triglucosylalkylacylglycerol sulfotransferase)
Source identifiers: ModelSEED rxn17733
MetaNetX MNXR174222
